TMEM109 (transmembrane protein 109)
Signalling relations curated in SPIKE. Organism: Homo sapiens.

- Interacts with: TRAF6 (Y2H) [PMID 17145710]